# Domitroban calcium hydrate (JAN)
KEGG drug D09824

[Properties]
Formula: (C20H26NO4S)2. Ca. 2H2O
Exact mass: 828.3002
Mol weight: 829.09

[Efficacy]
Antiasthmatic, Thromboxane A2 (TXA2) receptor antagonist

[Targets]
TBXA2R

[Pathways of the targets]
Neuroactive ligand-receptor interaction (hsa04080)

[Classification]
Target-based classification of drugs > G Protein-coupled receptors > Rhodopsin family > Thromboxane > TBXA2R

[Cross-references]
PubChem: 124490563
